Organism: Saccharomyces cerevisiae S288C
EC: 3.4.11.-, 3.3.2.10
Location: Cytoplasm. Nucleus
General function: Involved in binding
Specific function: Hydrolyzes an epoxide moiety of LTA(4) to form LTB(4). The enzyme also has aminopeptidase activity

## Pathways
Arachidonic acid metabolism (ec00590)

## Reactions
leukotriene A4 + water <=> (5S,6S)-di-HETE
leukotriene A4 + water <=> Delta(6)-trans,Delta(8)-cis-leukotriene B4
leukotriene A4 + water <=> leukotriene B4

## Metabolites
leukotriene A4; (5S,6S)-di-HETE; Delta(6)-trans,Delta(8)-cis-leukotriene B4; leukotriene B4; water

## Gene Ontology
Function: cation binding; ether hydrolase activity; metal ion binding; leukotriene-A4 hydrolase activity; transition metal ion binding; zinc ion binding; hydrolase activity; catalytic activity; hydrolase activity, acting on ether bonds; peptidase activity; peptidase activity, acting on L-amino acid peptides; binding; ion binding; metallopeptidase activity
Process: unsaturated fatty acid metabolic process; icosanoid metabolic process; leukotriene metabolic process; organic acid metabolic process; leukotriene biosynthetic process; oxoacid metabolic process; carboxylic acid metabolic process; monocarboxylic acid metabolic process; fatty acid metabolic process; metabolic process; macromolecule metabolic process; protein metabolic process; cellular metabolic process; proteolysis

## References
PMID 8740423, PMID 9169873, PMID 10574934, PMID 11601994, PMID 12777785, PMID 14562095, PMID 14562106, PMID 16024909, PMID 16597475, PMID 18407956

Protein: Leukotriene A-4 hydrolase (LAP2, YNL045W, UniProt Q10740); also called LTA-4 hydrolase, Leukotriene A(4) hydrolase